MNXR200739: ABC-type lipopolysaccharide transporter

Reaction: lipopolysaccharide (Brucella abortus) [side 1] + H(+) [side 2] + ADP [side 2] + phosphate [side 2] = lipopolysaccharide (Brucella abortus) [side 2] + ATP [side 2] + H2O [side 2]
Mass and charge balanced. Transport between compartments.
EC numbers: 7.5.2.5 (ABC-type lipopolysaccharide transporter)

The same reaction in each source database:
- MetaCyc TRANS-RXN2B4Q-128: lipopolysaccharide (Brucella abortus) [inside] + ATP [inside] + H2O [inside] => lipopolysaccharide (Brucella abortus) [outside] + ADP [inside] + phosphate [inside] + H+ [inside]
